Reaction: diphosphate + H(+) + 2-NUCLEOTIDYLGENTAMICIN = Nucleoside-Triphosphates + a gentamycin
Mass and charge balanced.
Compounds:
- diphosphate (MNXM11; chebi:33019), HO7P2, charge -3, SMILES [H]OP(=O)([O-])OP(=O)([O-])[O-]
- H(+) (MNXM1; mnx:PROTON), H, charge 1, SMILES [H+]
- 2-NUCLEOTIDYLGENTAMICIN (MNXM731182; seedM:cpd21887), C22H34N2O11P*8, charge 1, SMILES [*]C[C@H]1O[C@H](O[C@H]2[C@H](OP(=O)([O-])OC[C@H]3O[C@@H]([*])[C@H]([*])[C@@H]3O)[C@@H](O[C@H]3OC[C@@H]([*])[C@H]([*])[C@H]3O)[C@H]([NH3+])C[C@@H]2[NH3+])[C@H]([*])[C@@H]([*])[C@@H]1[*]
- Nucleoside-Triphosphates (MNXM588204; seedM:cpd27687), C5H8O12P3*2, charge -3, SMILES [*][C@@H]1[C@H](O)[C@@H](COP(=O)([O-])OP(=O)([O-])OP(=O)([O-])O)O[C@H]1[*]
- a gentamycin (MNXM730662; chebi:90218), C17H28N2O6*6, charge 2, SMILES [*]C[C@H]1O[C@H](O[C@H]2[C@H](O)[C@@H](O[C@H]3OC[C@@H]([*])[C@H]([*])[C@H]3O)[C@H]([NH3+])C[C@@H]2[NH3+])[C@H]([*])[C@@H]([*])[C@@H]1[*]

The same reaction in each source database:
- ModelSEED: Gentamycins + Nucleoside-Triphosphates = PPi + H+ + 2-NUCLEOTIDYLGENTAMICIN

Names: gentamycin 2''-nucleotidyltransferase; 2.7.7.46-RXN.c; NTP:gentamicin 2''-nucleotidyltransferase; aminoglycoside adenylyltransferase; gentamicin 2''-adenylyltransferase; gentamicin 2''-nucleotidyltransferase
EC numbers: 2.7.7.46 (gentamicin 2''-nucleotidyltransferase)
Source identifiers: ModelSEED rxn17710
MetaNetX MNXR174208
